Reaction: agarobiose (MNXM15773) + aldehydo-D-galactose (MNXM162496) + 3,6-anhydro-alpha-L-galactopyranose (MNXM738786) = a neoagaro-oligosaccharide (MNXM8936) + H2O (WATER)
Not balanced or not checked.
Compounds:
- agarobiose (MNXM15773; metacycM:CPD-13431), C12H20O10, charge 0, SMILES OC[C@H]1O[C@@H](O[C@H]2[C@H]3OC[C@@H]2O[C@@H](O)[C@H]3O)[C@H](O)[C@@H](O)[C@H]1O
- aldehydo-D-galactose (MNXM162496; chebi:17118), C6H12O6, charge 0, SMILES O=C[C@H](O)[C@@H](O)[C@@H](O)[C@H](O)CO
- 3,6-anhydro-alpha-L-galactopyranose (MNXM738786; chebi:83433), C6H10O5, charge 0, SMILES O[C@H]1[C@@H]2OC[C@H](O[C@H]1O)[C@H]2O
- a neoagaro-oligosaccharide (MNXM8936; metacycM:Neoagaro-oligosaccharides), C24H37O19*, charge 0, SMILES [*]O[C@@H]1O[C@H](CO)[C@H](O)[C@H](O[C@@H]2O[C@H]3CO[C@@H]([C@@H]2O)[C@@H]3O[C@@H]2O[C@H](CO)[C@H](O)[C@H](O[C@@H]3O[C@H]4CO[C@@H]([C@@H]3O)[C@@H]4O)[C@H]2O)[C@H]1O
- H2O (WATER; mnx:WATER), H2O, charge 0, SMILES [H]O[H]

The same reaction in each source database:
- ModelSEED: H2O + Neoagaro-oligosaccharides = 3,6-anhydro-alpha-L-galactopyranose + agarobiose + D-Galactose

Names: alpha-neoagaro-oligosaccharide hydrolase; 3.2.1.159-RXN.c; alpha-NAOS hydrolase; alpha-neoagaro-oligosaccharide 3-glycohydrolase; alpha-neoagarooligosaccharide hydrolase
EC numbers: 3.2.1.159 (alpha-neoagaro-oligosaccharide hydrolase)
Source identifiers: ModelSEED rxn17938
MetaNetX MNXR174342
